Ozone (part 5 of 32)
Mus musculus, Comparative Toxicogenomics Database, MeSH D010126

- [Air Pollutants results in increased abundance of [Ozone co-treated with Soot]] which results in increased expression of CCNA1 mRNA (PMID 34911549)
- [Air Pollutants results in increased abundance of Ozone] which results in increased expression of CCNA1 mRNA (PMID 34911549)
- [Air Pollutants results in increased abundance of [Ozone co-treated with Soot]] which results in increased expression of CCNA2 mRNA (PMID 34911549)
- [Air Pollutants results in increased abundance of Ozone] which results in increased expression of CCNA2 mRNA (PMID 27106289, 34911549)
- [NOTCH3 gene mutant form affects the susceptibility to Ozone] which results in increased expression of CCNA2 mRNA (PMID 25658374)
- TTPA protein affects the reaction [Ozone results in increased expression of CCNA2 mRNA] (PMID 19555225)
- [Air Pollutants results in increased abundance of [Ozone co-treated with Soot]] which results in increased expression of CCNB1 mRNA (PMID 34911549)
- [Air Pollutants results in increased abundance of Ozone] which results in increased expression of CCNB1 mRNA (PMID 27106289, 34911549)
- [NOTCH3 gene mutant form affects the susceptibility to Ozone] which affects the expression of CCNB1 mRNA (PMID 25658374)
- TTPA protein affects the reaction [Ozone results in increased expression of CCNB1 mRNA] (PMID 19555225)
- [Air Pollutants results in increased abundance of [Ozone co-treated with Soot]] which results in increased expression of CCNB2 mRNA (PMID 34911549)
- [Air Pollutants results in increased abundance of Ozone] which results in increased expression of CCNB2 mRNA (PMID 27106289, 34911549)
- [NOTCH3 gene mutant form affects the susceptibility to Ozone] which results in increased expression of CCNB2 mRNA (PMID 25658374)
- TTPA protein affects the reaction [Ozone results in increased expression of CCNB2 mRNA] (PMID 19555225)
- [Air Pollutants results in increased abundance of [Ozone co-treated with Soot]] which results in increased expression of CCND1 mRNA (PMID 34911549)
- [Air Pollutants results in increased abundance of Ozone] which results in increased expression of CCND1 mRNA (PMID 34911549)
- [Air Pollutants results in increased abundance of [Ozone co-treated with Soot]] which results in increased expression of CCNE1 mRNA (PMID 34911549)
- [Air Pollutants results in increased abundance of Ozone] which results in increased expression of CCNE1 mRNA (PMID 27106289, 34911549)
- [Air Pollutants results in increased abundance of [Ozone co-treated with Soot]] which results in increased expression of CCNE2 mRNA (PMID 34911549)
- [Air Pollutants results in increased abundance of Ozone] which results in increased expression of CCNE2 mRNA (PMID 27106289, 34911549)
- [Air Pollutants results in increased abundance of [Ozone co-treated with Soot]] which results in increased expression of CCNF mRNA (PMID 34911549)
- [Air Pollutants results in increased abundance of Ozone] which results in increased expression of CCNF mRNA (PMID 27106289, 34911549)
- [Air Pollutants results in increased abundance of Ozone] which results in increased expression of CCNG1 mRNA (PMID 34911549)
- [Air Pollutants results in increased abundance of Ozone] which results in decreased expression of CCNG2 mRNA (PMID 27106289)
- [Air Pollutants results in increased abundance of [Ozone co-treated with Soot]] which results in decreased expression of CCNL2 mRNA (PMID 34911549)
- [Air Pollutants results in increased abundance of [Ozone co-treated with Soot]] which results in increased expression of CCNO mRNA (PMID 34911549)
- [Air Pollutants results in increased abundance of Ozone] which results in increased expression of CCNO mRNA (PMID 34911549)
- [Air Pollutants results in increased abundance of Ozone] which results in decreased expression of CCNT1 mRNA (PMID 34911549)
- [Air Pollutants results in increased abundance of Ozone] which results in decreased expression of CCNY mRNA (PMID 27106289)
- [Air Pollutants results in increased abundance of [Ozone co-treated with Soot]] which results in increased expression of CCR1 mRNA (PMID 34911549)
- [Air Pollutants results in increased abundance of Ozone] which results in increased expression of CCR1 mRNA (PMID 27106289)
- [Air Pollutants results in increased abundance of Ozone] which results in decreased expression of CCR1L1 mRNA (PMID 27106289)
- [Air Pollutants results in increased abundance of [Ozone co-treated with Soot]] which results in decreased expression of CCR2 mRNA (PMID 34911549)
- CCR2 gene mutant form results in decreased susceptibility to Ozone (PMID 27837169)
- [Air Pollutants results in increased abundance of Ozone] which results in decreased expression of CCR3 mRNA (PMID 27106289)
- [Air Pollutants results in increased abundance of [Ozone co-treated with Soot]] which results in decreased expression of CCR7 mRNA (PMID 34911549)
- [Air Pollutants results in increased abundance of Ozone] which results in decreased expression of CCR7 mRNA (PMID 34911549)
- [Air Pollutants results in increased abundance of [Ozone co-treated with Soot]] which results in decreased expression of CCRL2 mRNA (PMID 34911549)
- [Air Pollutants results in increased abundance of Ozone] which results in decreased expression of CCRL2 mRNA (PMID 27106289, 34911549)
- [Air Pollutants results in increased abundance of [Ozone co-treated with Soot]] which results in increased expression of CCT3 mRNA (PMID 34911549)
- [Air Pollutants results in increased abundance of [Ozone co-treated with Soot]] which results in increased expression of CCT7 mRNA (PMID 34911549)
- [Air Pollutants results in increased abundance of [Ozone co-treated with Soot]] which results in increased expression of CD101 mRNA (PMID 34911549)
- [Air Pollutants results in increased abundance of Ozone] which results in increased expression of CD101 mRNA (PMID 34911549)
- [Air Pollutants results in increased abundance of [Ozone co-treated with Soot]] which results in increased expression of CD109 mRNA (PMID 34911549)
- [Air Pollutants results in increased abundance of Ozone] which results in increased expression of CD109 mRNA (PMID 34911549)
- [Air Pollutants results in increased abundance of [Ozone co-treated with Soot]] which results in increased expression of CD14 mRNA (PMID 34911549)
- [Air Pollutants results in increased abundance of Ozone] which results in increased expression of CD14 mRNA (PMID 34911549)
- [NOTCH3 gene mutant form affects the susceptibility to Ozone] which results in increased expression of CD14 mRNA (PMID 25658374)
- [Air Pollutants results in increased abundance of [Ozone co-treated with Soot]] which results in increased expression of CD164L2 mRNA (PMID 34911549)
- [Air Pollutants results in increased abundance of Ozone] which results in increased expression of CD164L2 mRNA (PMID 34911549)
- TTPA protein affects the reaction [Ozone results in decreased expression of CD19 mRNA] (PMID 19555225)
- [Air Pollutants results in increased abundance of [Ozone co-treated with Soot]] which results in decreased expression of CD2 mRNA (PMID 34911549)
- [Air Pollutants results in increased abundance of Ozone] which results in decreased expression of CD2 mRNA (PMID 34911549)
- [Air Pollutants results in increased abundance of Ozone] which results in decreased expression of CD200 mRNA (PMID 34911549)
- [Air Pollutants results in increased abundance of [Ozone co-treated with Soot]] which results in increased expression of CD200R1 mRNA (PMID 34911549)
- [Air Pollutants results in increased abundance of Ozone] which results in increased expression of CD200R1 mRNA (PMID 34911549)
- [Air Pollutants results in increased abundance of [Ozone co-treated with Soot]] which results in increased expression of CD200R4 mRNA (PMID 34911549)
- [Air Pollutants results in increased abundance of Ozone] which results in increased expression of CD200R4 mRNA (PMID 34911549)
- [NOTCH4 gene mutant form affects the susceptibility to Ozone] which affects the expression of CD200R4 mRNA (PMID 25658374)
- [Air Pollutants results in increased abundance of [Ozone co-treated with Soot]] which results in decreased expression of CD207 mRNA (PMID 34911549)
- [Air Pollutants results in increased abundance of Ozone] which results in decreased expression of CD207 mRNA (PMID 34911549)
- [Air Pollutants results in increased abundance of [Ozone co-treated with Soot]] which results in decreased expression of CD209A mRNA (PMID 34911549)
- [Air Pollutants results in increased abundance of Ozone] which results in decreased expression of CD209A mRNA (PMID 34911549)
- [Air Pollutants results in increased abundance of [Ozone co-treated with Soot]] which results in decreased expression of CD209B mRNA (PMID 34911549)
- [Air Pollutants results in increased abundance of Ozone] which results in decreased expression of CD209B mRNA (PMID 34911549)
- [Air Pollutants results in increased abundance of Ozone] which results in increased expression of CD209B mRNA (PMID 27106289)
- [Air Pollutants results in increased abundance of [Ozone co-treated with Soot]] which results in decreased expression of CD22 mRNA (PMID 34911549)
- [Air Pollutants results in increased abundance of [Ozone co-treated with Soot]] which results in decreased expression of CD247 mRNA (PMID 34911549)
- [Air Pollutants results in increased abundance of Ozone] which results in decreased expression of CD247 mRNA (PMID 34911549)
- [Air Pollutants results in increased abundance of [Ozone co-treated with Soot]] which results in decreased expression of CD27 mRNA (PMID 34911549)
- [Air Pollutants results in increased abundance of Ozone] which results in decreased expression of CD27 mRNA (PMID 34911549)
- [Air Pollutants results in increased abundance of [Ozone co-treated with Soot]] which results in decreased expression of CD274 mRNA (PMID 34911549)
- [Air Pollutants results in increased abundance of [Ozone co-treated with Soot]] which results in increased expression of CD276 mRNA (PMID 34911549)
- [Air Pollutants results in increased abundance of Ozone] which results in increased expression of CD276 mRNA (PMID 34911549)
- [Air Pollutants results in increased abundance of [Ozone co-treated with Soot]] which results in decreased expression of CD28 mRNA (PMID 34911549)
- [Air Pollutants results in increased abundance of Ozone] which results in increased expression of CD2BP2 mRNA (PMID 34911549)
- [Air Pollutants results in increased abundance of [Ozone co-treated with Soot]] which results in decreased expression of CD300A mRNA (PMID 34911549)
- [Air Pollutants results in increased abundance of [Ozone co-treated with Soot]] which results in decreased expression of CD300LD mRNA (PMID 34911549)
- [Air Pollutants results in increased abundance of [Ozone co-treated with Soot]] which results in decreased expression of CD300LD3 mRNA (PMID 34911549)
- [Air Pollutants results in increased abundance of [Ozone co-treated with Soot]] which results in increased expression of CD300LF mRNA (PMID 34911549)
- [Air Pollutants results in increased abundance of Ozone] which results in increased expression of CD300LF mRNA (PMID 34911549)
- [Air Pollutants results in increased abundance of [Ozone co-treated with Soot]] which results in decreased expression of CD300LG mRNA (PMID 34911549)
- [Air Pollutants results in increased abundance of Ozone] which results in decreased expression of CD300LG mRNA (PMID 34911549)
- [Air Pollutants results in increased abundance of [Ozone co-treated with Soot]] which results in increased expression of CD302 mRNA (PMID 34911549)
- [Air Pollutants results in increased abundance of Ozone] which results in increased expression of CD302 mRNA (PMID 34911549)
- [Air Pollutants results in increased abundance of [Ozone co-treated with Soot]] which results in increased expression of CD320 mRNA (PMID 34911549)
- [Air Pollutants results in increased abundance of [Ozone co-treated with Soot]] which results in decreased expression of CD34 mRNA (PMID 34911549)
- [Air Pollutants results in increased abundance of [Ozone co-treated with Soot]] which results in decreased expression of CD36 mRNA (PMID 34911549)
- CD36 gene mutant form results in decreased susceptibility to Ozone (PMID 23650127)
- [Air Pollutants results in increased abundance of [Ozone co-treated with Soot]] which results in decreased expression of CD37 mRNA (PMID 34911549)
- [Air Pollutants results in increased abundance of Ozone] which results in decreased expression of CD37 mRNA (PMID 34911549)
- [Air Pollutants results in increased abundance of [Ozone co-treated with Soot]] which results in decreased expression of CD3D mRNA (PMID 34911549)
- [Air Pollutants results in increased abundance of Ozone] which results in decreased expression of CD3D mRNA (PMID 34911549)
- [Air Pollutants results in increased abundance of [Ozone co-treated with Soot]] which results in decreased expression of CD3E mRNA (PMID 34911549)
- [Air Pollutants results in increased abundance of Ozone] which results in decreased expression of CD3E mRNA (PMID 34911549)
- [Air Pollutants results in increased abundance of [Ozone co-treated with Soot]] which results in decreased expression of CD3G mRNA (PMID 34911549)
- [Air Pollutants results in increased abundance of Ozone] which results in decreased expression of CD3G mRNA (PMID 34911549)
- [Air Pollutants results in increased abundance of [Ozone co-treated with Soot]] which results in decreased expression of CD4 mRNA (PMID 34911549)
- [Air Pollutants results in increased abundance of Ozone] which results in decreased expression of CD4 mRNA (PMID 34911549)
- [Air Pollutants results in increased abundance of Ozone] which results in increased expression of CD44 mRNA (PMID 34911549)
- [Air Pollutants results in increased abundance of [Ozone co-treated with Soot]] which results in decreased expression of CD47 mRNA (PMID 34911549)
- [Air Pollutants results in increased abundance of Ozone] which results in decreased expression of CD47 mRNA (PMID 34911549)
- [Air Pollutants results in increased abundance of [Ozone co-treated with Soot]] which results in decreased expression of CD48 mRNA (PMID 34911549)
- [Air Pollutants results in increased abundance of Ozone] which results in decreased expression of CD48 mRNA (PMID 34911549)
- [Air Pollutants results in increased abundance of [Ozone co-treated with Soot]] which results in decreased expression of CD52 mRNA (PMID 34911549)
- [Air Pollutants results in increased abundance of Ozone] which results in decreased expression of CD52 mRNA (PMID 34911549)
- [Air Pollutants results in increased abundance of [Ozone co-treated with Soot]] which results in decreased expression of CD53 mRNA (PMID 34911549)
- [Air Pollutants results in increased abundance of [Ozone co-treated with Soot]] which results in increased expression of CD55B mRNA (PMID 34911549)
- [Air Pollutants results in increased abundance of [Ozone co-treated with Soot]] which results in decreased expression of CD6 mRNA (PMID 34911549)
- [Air Pollutants results in increased abundance of [Ozone co-treated with Soot]] which results in increased expression of CD63 mRNA (PMID 34911549)
- [Air Pollutants results in increased abundance of [Ozone co-treated with Soot]] which results in increased expression of CD68 mRNA (PMID 34911549)
- [Air Pollutants results in increased abundance of Ozone] which results in increased expression of CD68 mRNA (PMID 34911549)
- [Air Pollutants results in increased abundance of [Ozone co-treated with Soot]] which results in decreased expression of CD69 mRNA (PMID 34911549)
- [Air Pollutants results in increased abundance of Ozone] which results in decreased expression of CD72 mRNA (PMID 34911549)
- [Air Pollutants results in increased abundance of [Ozone co-treated with Soot]] which results in decreased expression of CD74 mRNA (PMID 34911549)
- [Air Pollutants results in increased abundance of Ozone] which results in decreased expression of CD74 mRNA (PMID 34911549)
- [Air Pollutants results in increased abundance of [Ozone co-treated with Soot]] which results in decreased expression of CD79A mRNA (PMID 34911549)
- [Air Pollutants results in increased abundance of Ozone] which results in decreased expression of CD79A mRNA (PMID 34911549)
- [Air Pollutants results in increased abundance of [Ozone co-treated with Soot]] which results in decreased expression of CD79B mRNA (PMID 34911549)
- [Air Pollutants results in increased abundance of [Ozone co-treated with Soot]] which results in decreased expression of CD84 mRNA (PMID 34911549)
- [Air Pollutants results in increased abundance of Ozone] which results in increased expression of CD84 mRNA (PMID 34911549)
- [Air Pollutants results in increased abundance of [Ozone co-treated with Soot]] which results in decreased expression of CD8A mRNA (PMID 34911549)
- [Air Pollutants results in increased abundance of [Ozone co-treated with Soot]] which results in decreased expression of CD8B1 mRNA (PMID 34911549)
- [Air Pollutants results in increased abundance of [Ozone co-treated with Soot]] which results in decreased expression of CD93 mRNA (PMID 34911549)
- [Air Pollutants results in increased abundance of [Ozone co-treated with Soot]] which results in decreased expression of CDC14A mRNA (PMID 34911549)
- [Air Pollutants results in increased abundance of Ozone] which results in decreased expression of CDC14A mRNA (PMID 27106289, 34911549)
- [Air Pollutants results in increased abundance of [Ozone co-treated with Soot]] which results in increased expression of CDC20 mRNA (PMID 34911549)
- [Air Pollutants results in increased abundance of Ozone] which results in increased expression of CDC20 mRNA (PMID 27106289, 34911549)
- [NOTCH3 gene mutant form affects the susceptibility to Ozone] which affects the expression of CDC20 mRNA (PMID 25658374)
- [Air Pollutants results in increased abundance of [Ozone co-treated with Soot]] which results in increased expression of CDC20B mRNA (PMID 34911549)
- [Air Pollutants results in increased abundance of Ozone] which results in increased expression of CDC20B mRNA (PMID 34911549)
- [Air Pollutants results in increased abundance of [Ozone co-treated with Soot]] which results in increased expression of CDC25A mRNA (PMID 34911549)
- [Air Pollutants results in increased abundance of Ozone] which results in increased expression of CDC25B mRNA (PMID 34911549)
- [Air Pollutants results in increased abundance of [Ozone co-treated with Soot]] which results in increased expression of CDC25C mRNA (PMID 34911549)
- [Air Pollutants results in increased abundance of Ozone] which results in increased expression of CDC25C mRNA (PMID 27106289, 34911549)
- [Air Pollutants results in increased abundance of [Ozone co-treated with Soot]] which results in increased expression of CDC34 mRNA (PMID 34911549)
- [Air Pollutants results in increased abundance of Ozone] which results in increased expression of CDC42BPA mRNA (PMID 27106289)
- [Air Pollutants results in increased abundance of [Ozone co-treated with Soot]] which results in decreased expression of CDC42EP1 mRNA (PMID 34911549)
- [Air Pollutants results in increased abundance of [Ozone co-treated with Soot]] which results in decreased expression of CDC42EP2 mRNA (PMID 34911549)
- [Air Pollutants results in increased abundance of [Ozone co-treated with Soot]] which results in decreased expression of CDC42EP4 mRNA (PMID 34911549)
- [Air Pollutants results in increased abundance of [Ozone co-treated with Soot]] which results in increased expression of CDC45 mRNA (PMID 34911549)
- [Air Pollutants results in increased abundance of Ozone] which results in increased expression of CDC45 mRNA (PMID 27106289, 34911549)
- [Air Pollutants results in increased abundance of [Ozone co-treated with Soot]] which results in increased expression of CDC6 mRNA (PMID 34911549)
- [Air Pollutants results in increased abundance of Ozone] which results in increased expression of CDC6 mRNA (PMID 27106289, 34911549)
- [NOTCH3 gene mutant form affects the susceptibility to Ozone] which affects the expression of CDC6 mRNA (PMID 25658374)
- [Air Pollutants results in increased abundance of [Ozone co-treated with Soot]] which results in increased expression of CDCA2 mRNA (PMID 34911549)
- [Air Pollutants results in increased abundance of Ozone] which results in increased expression of CDCA2 mRNA (PMID 27106289, 34911549)
- [Air Pollutants results in increased abundance of [Ozone co-treated with Soot]] which results in increased expression of CDCA3 mRNA (PMID 34911549)
- [Air Pollutants results in increased abundance of Ozone] which results in increased expression of CDCA3 mRNA (PMID 27106289, 34911549)
- [NOTCH3 gene mutant form affects the susceptibility to Ozone] which affects the expression of CDCA3 mRNA (PMID 25658374)
- TTPA protein affects the reaction [Ozone results in increased expression of CDCA3 mRNA] (PMID 19555225)
- [Air Pollutants results in increased abundance of [Ozone co-treated with Soot]] which results in increased expression of CDCA5 mRNA (PMID 34911549)
- [Air Pollutants results in increased abundance of Ozone] which results in increased expression of CDCA5 mRNA (PMID 27106289, 34911549)
- [NOTCH3 gene mutant form affects the susceptibility to Ozone] which results in increased expression of CDCA5 mRNA (PMID 25658374)
- [Air Pollutants results in increased abundance of [Ozone co-treated with Soot]] which results in increased expression of CDCA7 mRNA (PMID 34911549)
- [Air Pollutants results in increased abundance of Ozone] which results in increased expression of CDCA7 mRNA (PMID 34911549)
- [Air Pollutants results in increased abundance of Ozone] which results in increased expression of CDCA7L mRNA (PMID 34911549)
- [Air Pollutants results in increased abundance of [Ozone co-treated with Soot]] which results in increased expression of CDCA8 mRNA (PMID 34911549)
- [Air Pollutants results in increased abundance of Ozone] which results in increased expression of CDCA8 mRNA (PMID 27106289, 34911549)
- [NOTCH3 gene mutant form affects the susceptibility to Ozone] which results in increased expression of CDCA8 mRNA (PMID 25658374)
- [Air Pollutants results in increased abundance of [Ozone co-treated with Soot]] which results in increased expression of CDH1 mRNA (PMID 34911549)
- [Air Pollutants results in increased abundance of [Ozone co-treated with Soot]] which results in decreased expression of CDH11 mRNA (PMID 34911549)
- [Air Pollutants results in increased abundance of Ozone] which results in decreased expression of CDH11 mRNA (PMID 27106289)
- CDH13 gene mutant form promotes the reaction [Ozone results in increased expression of IL17A mRNA] (PMID 23755285)
- CDH13 gene mutant form promotes the reaction [Ozone results in increased expression of SAA3 mRNA] (PMID 23755285)
- CDH13 protein affects the susceptibility to Ozone (PMID 23755285)
- [Air Pollutants results in increased abundance of [Ozone co-treated with Soot]] which results in decreased expression of CDH2 mRNA (PMID 34911549)
- [Air Pollutants results in increased abundance of Ozone] which results in decreased expression of CDH2 mRNA (PMID 27106289, 34911549)
- [Air Pollutants results in increased abundance of [Ozone co-treated with Soot]] which results in increased expression of CDH24 mRNA (PMID 34911549)
- [Air Pollutants results in increased abundance of Ozone] which results in increased expression of CDH24 mRNA (PMID 34911549)
- [Air Pollutants results in increased abundance of Ozone] which results in decreased expression of CDH26 mRNA (PMID 34911549)
- [Air Pollutants results in increased abundance of [Ozone co-treated with Soot]] which results in decreased expression of CDH5 mRNA (PMID 34911549)
- [Air Pollutants results in increased abundance of Ozone] which results in decreased expression of CDH5 mRNA (PMID 27106289)
- [Air Pollutants results in increased abundance of [Ozone co-treated with Soot]] which results in decreased expression of CDH6 mRNA (PMID 34911549)
- [Air Pollutants results in increased abundance of [Ozone co-treated with Soot]] which results in decreased expression of CDHR3 mRNA (PMID 34911549)
- [Air Pollutants results in increased abundance of [Ozone co-treated with Soot]] which results in increased expression of CDIN1 mRNA (PMID 34911549)
- [Air Pollutants results in increased abundance of Ozone] which results in increased expression of CDIN1 mRNA (PMID 34911549)
- [Air Pollutants results in increased abundance of Ozone] which results in increased expression of CDIPT mRNA (PMID 34911549)
- [Air Pollutants results in increased abundance of [Ozone co-treated with Soot]] which results in increased expression of CDK1 mRNA (PMID 34911549)
- [Air Pollutants results in increased abundance of Ozone] which results in increased expression of CDK1 mRNA (PMID 27106289, 34911549)
- [Air Pollutants results in increased abundance of [Ozone co-treated with Soot]] which results in increased expression of CDK5RAP2 mRNA (PMID 34911549)
- [Air Pollutants results in increased abundance of Ozone] which results in increased expression of CDK5RAP2 mRNA (PMID 34911549)
- [Air Pollutants results in increased abundance of Ozone] which results in increased expression of CDKL5 mRNA (PMID 34911549)
- [Acetaminophen co-treated with Ozone] results in increased expression of CDKN1A mRNA (PMID 20123758)
- [Air Pollutants results in increased abundance of Ozone] which results in increased expression of CDKN1B mRNA (PMID 27106289)
- [Air Pollutants results in increased abundance of [Ozone co-treated with Soot]] which results in increased expression of CDKN3 mRNA (PMID 34911549)
- [Air Pollutants results in increased abundance of Ozone] which results in increased expression of CDKN3 mRNA (PMID 27106289, 34911549)
- [NOTCH3 gene mutant form affects the susceptibility to Ozone] which affects the expression of CDKN3 mRNA (PMID 25658374)
- [Air Pollutants results in increased abundance of [Ozone co-treated with Soot]] which results in decreased expression of CDO1 mRNA (PMID 34911549)
- [Air Pollutants results in increased abundance of Ozone] which results in decreased expression of CDO1 mRNA (PMID 34911549)
- [Air Pollutants results in increased abundance of [Ozone co-treated with Soot]] which results in decreased expression of CDR2 mRNA (PMID 34911549)
- [Air Pollutants results in increased abundance of Ozone] which results in decreased expression of CDR2 mRNA (PMID 34911549)
- [Air Pollutants results in increased abundance of [Ozone co-treated with Soot]] which results in decreased expression of CDS2 mRNA (PMID 34911549)
- [Air Pollutants results in increased abundance of [Ozone co-treated with Soot]] which results in increased expression of CDT1 mRNA (PMID 34911549)
- [Air Pollutants results in increased abundance of Ozone] which results in increased expression of CDT1 mRNA (PMID 34911549)
- [NOTCH3 gene mutant form affects the susceptibility to Ozone] which results in increased expression of CDT1 mRNA (PMID 25658374)
- [Air Pollutants results in increased abundance of Ozone] which results in decreased expression of CEACAM13 mRNA (PMID 27106289)
- [Air Pollutants results in increased abundance of Ozone] which results in increased expression of CEACAM15 mRNA (PMID 27106289)
- [Air Pollutants results in increased abundance of [Ozone co-treated with Soot]] which results in decreased expression of CEBPD mRNA (PMID 34911549)
- [Air Pollutants results in increased abundance of Ozone] which results in decreased expression of CEBPD mRNA (PMID 34911549)
- [Air Pollutants results in increased abundance of [Ozone co-treated with Soot]] which results in increased expression of CEBPZOS mRNA (PMID 34911549)
- [Air Pollutants results in increased abundance of Ozone] which results in increased expression of CELF5 mRNA (PMID 27106289, 34911549)
- [Air Pollutants results in increased abundance of Ozone] which results in increased expression of CELF6 mRNA (PMID 27106289)
- [Air Pollutants results in increased abundance of [Ozone co-treated with Soot]] which results in decreased expression of CEMIP2 mRNA (PMID 34911549)
- [Air Pollutants results in increased abundance of [Ozone co-treated with Soot]] which results in increased expression of CENPA mRNA (PMID 34911549)
- [Air Pollutants results in increased abundance of Ozone] which results in increased expression of CENPA mRNA (PMID 27106289, 34911549)
- [Air Pollutants results in increased abundance of [Ozone co-treated with Soot]] which results in increased expression of CENPE mRNA (PMID 34911549)
- [Air Pollutants results in increased abundance of Ozone] which results in increased expression of CENPE mRNA (PMID 27106289, 34911549)
- [NOTCH3 gene mutant form affects the susceptibility to Ozone] which results in increased expression of CENPE mRNA (PMID 25658374)
- [Air Pollutants results in increased abundance of [Ozone co-treated with Soot]] which results in increased expression of CENPF mRNA (PMID 34911549)
- [Air Pollutants results in increased abundance of Ozone] which results in increased expression of CENPF mRNA (PMID 27106289, 34911549)
- [NOTCH3 gene mutant form affects the susceptibility to Ozone] which affects the expression of CENPF mRNA (PMID 25658374)
- [Air Pollutants results in increased abundance of [Ozone co-treated with Soot]] which results in increased expression of CENPH mRNA (PMID 34911549)
- [Air Pollutants results in increased abundance of Ozone] which results in increased expression of CENPH mRNA (PMID 27106289, 34911549)
- [NOTCH3 gene mutant form affects the susceptibility to Ozone] which results in increased expression of CENPH mRNA (PMID 25658374)
- [Air Pollutants results in increased abundance of [Ozone co-treated with Soot]] which results in increased expression of CENPI mRNA (PMID 34911549)
- [Air Pollutants results in increased abundance of Ozone] which results in increased expression of CENPI mRNA (PMID 34911549)
- [Air Pollutants results in increased abundance of [Ozone co-treated with Soot]] which results in increased expression of CENPK mRNA (PMID 34911549)
